PdxR2 regulon
Saccharomonospora viridis DSM 43017, RegPrecise 3

Biological process: Pyridoxine biosynthesis
Effector: Pyridoxal-5-phosphate
Regulator family: GntR/MocR
Regulator locus tag: Svir_09150
Regulog: PdxR2 - Frankineae/Propionibacterineae/Pseudonocardiaceae
Regulator type: Transcription factor
Size: 1 genes in 1 operons
Method: comparative genomics reconstruction; positions are relative to the first gene's start codon

Regulated operons:
Operon pdxS
  Site: AGTGGCCTGC-(14)-AATGGCCCTT-(3)-GCAGGCCACG at -105 (score 13)
  pdxS (Svir_14990): Pyridoxine biosynthesis glutamine amidotransferase, synthase subunit (EC 2.4.2.-)
